microRNA: mmu-miR-599
Species: Mus musculus
Database: miRTarBase
Content: experimentally tested microRNA to target interactions; genes are those of the organism named

Weak evidence from HITS-CLIP, PMID 21258322 (5):
Tacc1, Ddhd2, Uba1y, Insig2, Zfp385c

Weak evidence from HITS-CLIP, PMID 23142080 (2):
- Col8a1 (collagen, type VIII, alpha 1)
- Serpine1 (serine (or cysteine) peptidase inhibitor, clade E, member 1)

Weak evidence from HITS-CLIP, PMID 23597149 (7):
Man2a2, Zeb2, Epha7, Supt7l, Ifi44, Ly6g6c, Podn

Weak evidence from HITS-CLIP, PMID 25083871 (3):
Adpgk, Npr3, Vash1
